MNXR118303: reaction in the MetaNetX namespace

Reaction: S-adenosyl-L-homocysteine + 6,7-O,O-dimethyl-N-deacetylisoipecoside aglycon + H(+) = 6-O-methyldeacetylisoipecoside aglycone + S-adenosyl-L-methionine
Mass and charge balanced.
Compounds:
- S-adenosyl-L-homocysteine (MNXM1102167; chebi:57856), C14H20N6O5S, charge 0, SMILES NC1=NC=NC2=C1N=CN2[C@@H]1O[C@H](CSCC[C@H]([NH3+])C(=O)[O-])[C@@H](O)[C@H]1O
- 6,7-O,O-dimethyl-N-deacetylisoipecoside aglycon (MNXM114462; metacycM:CPD-14814), C21H28NO6, charge 1, SMILES C=C[C@H]1[C@H](O)OC=C(C(=O)OC)[C@H]1C[C@@H]1[NH2+]CCC2=C1C=C(OC)C(OC)=C2
- H(+) (MNXM1; mnx:PROTON), H, charge 1, SMILES [H+]
- 6-O-methyldeacetylisoipecoside aglycone (MNXM114464; chebi:229556), C20H26NO6, charge 1, SMILES C=C[C@H]1[C@H](O)OC=C(C(=O)OC)[C@H]1C[C@@H]1[NH2+]CCC2=C1C=C(O)C(OC)=C2
- S-adenosyl-L-methionine (MNXM1363767; chebi:59789), C15H23N6O5S, charge 1, SMILES C[S+](CC[C@H]([NH3+])C(=O)[O-])C[C@H]1O[C@@H](N2C=NC3=C2N=CN=C3N)[C@H](O)[C@@H]1O
EC numbers: 2.1.1

The same reaction in each source database:
- MetaCyc RXN-13792: S-adenosyl-L-methionine + 6-O-methyl-N-deacetylisoipecoside aglycon => 6,7-O,O-dimethyl-N-deacetylisoipecoside aglycon + S-adenosyl-L-homocysteine + H+
- ModelSEED rxn44500: S-Adenosyl-L-methionine + 6-O-methyl-N-deacetylisoipecoside aglycon = S-Adenosyl-homocysteine + H+ + 6,7-O,O-dimethyl-N-deacetylisoipecoside aglycon
